Organism: Homo sapiens
Source: DisGeNet, disease

Members (7):
- ADAR, IFIH1, RNASEH2A, RNASEH2B, RNASEH2C, SAMHD1, TREX1

Category: AICARDI-GOUTIERES SYNDROME